Pathway: methanofuran biosynthesis
Organism: Methanococcus maripaludis (strain C6 / ATCC BAA-1332)

Class: Cofactor biosynthesis

Member: (5-formylfuran-3-yl)methyl phosphate synthase, gene mfnB (MmarC6_0176), UniProt A9A7Q1, EC 4.2.3.153
  2 D-glyceraldehyde 3-phosphate = 4-(hydroxymethyl)-2-furancarboxaldehyde phosphate + phosphate + 2 H2O [RHEA:43536]
  Evidence for the pathway: by sequence model
